Regulon: rhgR regulon
Organism: Bacillus subtilis 168
Source: SubtiWiki
transcriptional activator of the rhamnogalacturonan operon
Regulator gene: transcriptional regulator (AraC/XylS family)
Function: regulation of pectin utilization
Locus: BSU_07010

Activated targets (12):
Operon rhiL-rhiF-rhiG-rhiN-rhgR-yesT-yesU-yesV-yesW-yesX-yesY-yesZ
  - rhiL (BSU_06970), rhamnose oligosaccharide ABC transporter
  - rhiF (BSU_06980), rhamnose oligosaccharide ABC transporter
  - rhiG (BSU_06990), rhamnose oligosaccharide ABC transporter
  - rhiN (BSU_07000), galacturonyl hydrolase, catalyses intracellular degradation of disaccharides generated by YesX
  - rhgR (BSU_07010), transcriptional activator of the rhamnogalacturonan operon
  - yesT (BSU_07020), rhamnogalacturonan esterase
  - yesU (BSU_07030), unknown
  - yesV (BSU_07040), unknown
  - yesW (BSU_07050), rhamnogalacturonan lyase, generates oligosaccharides
  - yesX (BSU_07060), rhamnogalacturonan lyase, degrades oligo- to disaccharides
  - yesY (BSU_07070), unknown
  - yesZ (BSU_07080), beta-galactosidase
